One subsystem of iEcSMS35_1347, a genome-scale metabolic model of Escherichia coli SMS-3-5: 9 reactions and 10 genes.

1. Glycolaldehyde dehydrogenase, EC 1.2.1.21
   Glycolaldehyde + H2O + Nicotinamide adenine dinucleotide => Glycolate + 2 H+ + Nicotinamide adenine dinucleotide - reduced  (cytosol)
   Genes: aldA [EcSMS35_1757]
   Rhea 20004, 20002; KEGG R01333; MetaNetX MNXR100060

2. Formyltetrahydrofolate deformylase, EC 3.5.1.10
   10-Formyltetrahydrofolate + H2O => Formate + H+ + 5,6,7,8-Tetrahydrofolate  (cytosol)
   Genes: purU [EcSMS35_1909]
   Rhea 19833, 19835; KEGG R00944; MetaNetX MNXR99669

3. Formate-tetrahydrofolate ligase, EC 6.3.4.3
   ATP + Formate + 5,6,7,8-Tetrahydrofolate => 10-Formyltetrahydrofolate + ADP + Phosphate  (cytosol)
   Rhea 20221, 20223; KEGG R00943; MetaNetX MNXR99672

4. Methenyltetrahydrofolate cyclohydrolase, EC 3.5.4.9, 1.5.1.15
   H2O + 5,10-Methenyltetrahydrofolate <=> 10-Formyltetrahydrofolate + H+  (cytosol)
   Genes: folD [EcSMS35_0574]
   Rhea 23701, 23700; KEGG R01655; MetaNetX MNXR101748

5. Glycine Cleavage System, EC 1.4.4.2, 1.8.1.4, 2.1.2.10
   Glycine + Nicotinamide adenine dinucleotide + 5,6,7,8-Tetrahydrofolate => CO2 + 5,10-Methylenetetrahydrofolate + Nicotinamide adenine dinucleotide - reduced + Ammonium  (cytosol)
   Genes: gcvH [EcSMS35_3036] and gcvP [EcSMS35_3035] and gcvT [EcSMS35_3037] and lpdA [EcSMS35_0126]
   Rhea 27760, 27759; KEGG R01221; MetaNetX MNXR100330

6. Methylenetetrahydrofolate dehydrogenase (NADP), EC 1.5.1.5
   5,10-Methylenetetrahydrofolate + Nicotinamide adenine dinucleotide phosphate <=> 5,10-Methenyltetrahydrofolate + Nicotinamide adenine dinucleotide phosphate - reduced  (cytosol)
   Genes: folD [EcSMS35_0574]
   Rhea 22814, 22813; KEGG R01220; MetaNetX MNXR101749

7. Tetrahydrofolate aminomethyltransferase, EC 2.1.2.10
   H2O + 5,10-Methenyltetrahydrofolate => 5-Formyltetrahydrofolate + H+  (cytosol)
   Genes: glyA [EcSMS35_2704]
   Rhea 34770, 34769; KEGG R02300; MetaNetX MNXR99614

8. Aminomethyltransferase, EC 2.1.2.10
   5-Formyltetrahydrofolate + H+ => H2O + 5,10-Methenyltetrahydrofolate  (cytosol)
   Genes: EcSMS35_3045
   Rhea 34770, 34769; KEGG R02300; MetaNetX MNXR99614

9. 5,10-methylenetetrahydrofolate reductase (NADH), EC 1.5.1.20
   2 H+ + 5,10-Methylenetetrahydrofolate + Nicotinamide adenine dinucleotide - reduced => 5-Methyltetrahydrofolate + Nicotinamide adenine dinucleotide  (cytosol)
   Genes: metF [EcSMS35_4389]
   Rhea 19822, 19823; KEGG R07168; MetaNetX MNXR101751

Genes: purU, EcSMS35_3045, aldA, gcvH, gcvP, gcvT, lpdA, folD, metF, glyA

Subsystem: Folate Metabolism